# Atracurium
KEGG compound C07548

Properties
- Formula: C53H72N2O12
- Exact mass: 928.5085
- Mol weight: 929.14

Pathways
- Nicotinic cholinergic receptor antagonists (map07221)

Classification
- Anatomical Therapeutic Chemical (ATC) classification > M MUSCULO-SKELETAL SYSTEM > M03 MUSCLE RELAXANTS > M03A MUSCLE RELAXANTS, PERIPHERALLY ACTING AGENTS > M03AC Other quaternary ammonium compounds > M03AC04 Atracurium
- Drug groups > Musculo-skeletal system agent > DG02029  Muscle relaxant > DG01696  Peripherally-acting muscle relaxant > DG03117  Nondepolarizing neuromuscular blocking agent > DG00771  Atracurium
- Drug groups > Musculo-skeletal system agent > DG01742  Quaternary ammonium compound type muscle relaxant > DG00771  Atracurium

Comment
- ATC code: M03AC04
- Drug group: DG00771

Cross-references
- CAS: 64228-79-1
- PubChem: 9751
- ChEBI: 2914
- J-GLOBAL: J292.641E
